Caption: Deoxyxylulose phosphate (DXP) biosynthetic pathway.
Paper: IspG-Catalyzed Positional Isotopic Exchange in Methylerythritol Cyclodiphosphate of the Deoxyxylulose Phosphate Pathway: Mechanistic Implications. Youli Xiao, et al. Chembiochem. ;12(4):527-530. PMC3257810, S1
Pathway figure: Deoxyxylulose phosphate (DXP) biosynthetic pathway
